A KEGG ortholog group

[Pathways]
Homologous recombination (map03440)

[Diseases]
Defects in RecQ helicases (H00296)
Syndromic craniosynostoses (H00458)
RAPADILINO syndrome (H00965)
Rothmund-Thomson syndrome (H01734)
Baller-Gerold syndrome (H01993)

[Functional classification]
KEGG Orthology (KO) > Brite Hierarchies > Protein families: genetic information processing > DNA replication proteins
KEGG Orthology (KO) > Brite Hierarchies > Protein families: genetic information processing > DNA repair and recombination proteins
Enzymes > 5. Isomerases > 5.6  Isomerases altering macromolecular conformation > 5.6.2  Enzymes altering nucleic acid conformation > 5.6.2.4  DNA 3'-5' helicase
DNA replication proteins > Eukaryotic type > DNA Replication Initiation Factors > Other initiation factors
DNA repair and recombination proteins > Eukaryotic type > DSBR (double strand breaks repair) > HR (homologous recombination) > RecQ family DNA helicases

Name of this ortholog: ATP-dependent DNA helicase Q4
KEGG ortholog K10730
Symbol: RECQL4
EC: 5.6.2.4

[Genes in model organisms]
Homo sapiens (human): RECQL4
Mus musculus (house mouse): Recql4
Drosophila melanogaster (fruit fly): RecQ4
Arabidopsis thaliana (thale cress): AT1G27880
Rattus norvegicus (rat): Recql4
Danio rerio (zebrafish): recql4
Oryza sativa japonica (Japanese rice): 4336217

[References]
Rossi ML et al. Conserved helicase domain of human RecQ4 is required for strand annealing-independent DNA unwinding. DNA Repair (Amst) 9:796-804 (2010) doi:10.1016/j.dnarep.2010.04.003
Yin J et al. RECQL4, mutated in the Rothmund-Thomson and RAPADILINO syndromes, interacts with ubiquitin ligases UBR1 and UBR2 of the N-end rule pathway. Hum Mol Genet 13:2421-30 (2004) doi:10.1093/hmg/ddh269
